Carbohydrate Metabolism:EMP Pathway in an organism that the file does not name
Subsystem of OptFlux repository model iCY1106, a genome-scale metabolic model of an organism that the file does not name. It holds 1 reaction and 1 gene.

1. Glucose-6-phosphate isomerase (MAL0002), EC 5.3.1.9
   alpha-d-glucose 6-phosphate ⇌ beta-d-fructose 6-phosphate  (cytoplasm)
   Genes: MA-184-44